Organism: Thermosynechococcus vestitus (strain NIES-2133 / IAM M-273 / BP-1)

Member: Glucose-6-phosphate isomerase, gene pgi (tll0717), UniProt Q8DKY2, EC 5.3.1.9
  alpha-D-glucose 6-phosphate = beta-D-fructose 6-phosphate [RHEA:11816]
  Location: Cytoplasm
  Function: Catalyzes the reversible isomerization of glucose-6-phosphate to fructose-6-phosphate.
  Evidence for the pathway: by sequence model
Member: Triosephosphate isomerase, gene tpiA (tlr0966), UniProt Q8DKA0, EC 5.3.1.1
  D-glyceraldehyde 3-phosphate = dihydroxyacetone phosphate [RHEA:18585]
  Location: Cytoplasm
  Function: Involved in the gluconeogenesis. Catalyzes stereospecifically the conversion of dihydroxyacetone phosphate (DHAP) to D-glyceraldehyde-3-phosphate (G3P).
  Evidence for the pathway: by sequence model

Pathway: gluconeogenesis (carbohydrate biosynthesis) in Thermosynechococcus vestitus (strain NIES-2133 / IAM M-273 / BP-1).
